MNXR166271: 7,8-dihydroxykynurenate 8,8a-dioxygenase

Reaction: H(+) (MNXM1) + 5-(3-carboxy-3-oxoprop-1-en-1-yl)-4,6-dihydroxypyridine-2-carboxylate (MNXM733575) = 7,8-dihydroxykynurenate (MNXM2094) + O2 (MNXM735438)
Mass and charge balanced.
Compounds:
- H(+) (MNXM1; mnx:PROTON), H, charge 1, SMILES [H+]
- 5-(3-carboxy-3-oxoprop-1-en-1-yl)-4,6-dihydroxypyridine-2-carboxylate (MNXM733575; chebi:57859), C10H5NO7, charge -2, SMILES O=C([O-])C(=O)C=CC1=C(O)C=C(C(=O)[O-])N=C1O
- 7,8-dihydroxykynurenate (MNXM2094; chebi:58171), C10H6NO5, charge -1, SMILES O=C([O-])C1=NC2=C(O)C(O)=CC=C2C(O)=C1
- O2 (MNXM735438; chebi:15379), O2, charge 0, SMILES O=O
EC numbers: 1.13.11.10 (7,8-dihydroxykynurenate 8,8a-dioxygenase)

The same reaction in each source database:
- Rhea 23400: 7,8-dihydroxykynurenate + O2 = 5-(3-carboxy-3-oxoprop-1-en-1-yl)-4,6-dihydroxypyridine-2-carboxylate + H(+)
